Caption: Model of the association between bacterial translocation hypothesis and related traits of Crohn’s disease in the pathophysiology of chronic fatigue syndrome. The extent of the intestinal barrier integrity may have a crucial role in the disease development. Peripheral inflammation can evoke central inflammation through the gut-to-brain pathway, causing major CFS signs
Paper: Increased risk of chronic fatigue syndrome in patients with inflammatory bowel disease: a population-based retrospective cohort study. Shin-Yi Tsai, et al. J Transl Med. 2019;17:55. PMC6387539, F3
Pathway figure: The association between bacterial translocation hypothesis and related traits of Crohn’s disease in the pathophysiology of chronic fatigue syndrome
